fatty acid β-oxidation I (generic)

Organisms with evidence: Escherichia coli K-12 substr. MG1655, Homo sapiens
Source: MetaCyc

Reactions in order:
1. a 2,3,4-saturated fatty acid + coenzyme A + ATP => a 2,3,4-saturated fatty acyl CoA + diphosphate + AMP (EC 6.2.1.-; ACYLCOASYN-RXN)
   enzyme: Long-chain-fatty-acid--CoA ligase ACSBG2 [Homo sapiens], encoded by ACSBG2 (UNQ2443/PRO5005)
   enzyme: fatty acid-CoA ligase [Homo sapiens], encoded by SLC27A2 (O14975); located in peroxisomal membrane, endoplasmic reticulum, peroxisomal lumen
   enzyme: long-chain acyl-CoA synthetase [Arabidopsis thaliana], encoded by LACS7 (At5g27600), LACS6 (At3g05970); located in peroxisome
   enzyme: Long-chain-fatty-acid--CoA ligase 5 [Homo sapiens], encoded by ACSL5 (UNQ633/PRO1250)
   enzyme: Long-chain-fatty-acid--CoA ligase ACSBG1 [Homo sapiens], encoded by ACSBG1 (Q96GR2)
   enzyme: fatty acid:CoA ligase (AMP-forming) [Homo sapiens], encoded by ACSL1 (P33121)
   enzyme: fatty acyl-CoA synthetase [Escherichia coli], encoded by fadD (b1805); cofactors: Mg2+; inhibited by thiocyanate, perchlorate; located in inner membrane (sensu Gram-negative Bacteria), cytosol
   enzyme: Long-chain-fatty-acid--CoA ligase 3 [Homo sapiens], encoded by ACSL3 (O95573)
   enzyme: Long-chain-fatty-acid--CoA ligase 6 [Homo sapiens], encoded by ACSL6 (Q9UKU0)
   enzyme: Long-chain-fatty-acid--CoA ligase 4 [Homo sapiens], encoded by ACSL4 (O60488)
   enzyme: short chain acyl-CoA synthetase [Escherichia coli], encoded by fadK (b1701); cofactors: Mg2+; located in inner membrane (sensu Gram-negative Bacteria), cytosol
   enzyme: 2,3,4-saturated fatty acyl-CoA ligase [Saccharomyces cerevisiae], encoded by FAA2 (YER015W); cofactors: Mg2+; located in peroxisomal membrane
2. a 2,3,4-saturated fatty acyl CoA + an oxidized electron-transfer flavoprotein + H+ => a (2E)-2-enoyl-CoA + a reduced electron-transfer flavoprotein (EC 1.3.8.-; ACYLCOADEHYDROG-RXN)
   enzyme: acyl-CoA dehydrogenase [Escherichia coli], encoded by fadE (b0221); located in cytosol, inner membrane (sensu Gram-negative Bacteria)
3. a (3Z)-alk-3-enoyl-CoA <=> a (2E)-2-enoyl-CoA (EC 5.3.3.8; ENOYL-COA-DELTA-ISOM-RXN)
   enzyme: enoyl-CoA isomerase, gene not recorded (protein multifunctional protein MFP III)
   enzyme: 3,2-trans-enoyl-CoA isomerase [Homo sapiens], encoded by ECI2 (O75521); located in peroxisome
   enzyme: dodecenoyl-CoA D-isomerase [Escherichia coli], encoded by fadJ (b2341); located in cytosol
   enzyme: Δ3-cis-Δ2-trans-enoyl-CoA isomerase [Escherichia coli], encoded by fadB (b3846); inhibited by N-ethylmaleimide, iodoacetamide, tris-hydrochloride
   enzyme: Δ3,Δ2-enoyl-CoA isomerase [Pseudomonas putida], encoded by fadB (PP_2136)
   enzyme: d3,d2-Enoyl-CoA Isomerase [Saccharomyces cerevisiae], encoded by ECI1 (YLR284C)
   enzyme: enoyl-CoA (cis)-(trans) isomerase, gene not recorded (protein delta-3, delta2-enoyl-CoA isomerase)
   enzyme: dodecenoyl-CoA D-isomerase [Cucumis sativus], encoded by MFP-a; located in peroxisome
4. a (2E)-2-enoyl-CoA + H2O <=> a 2,3,4-saturated (3S)-3-hydroxyacyl-CoA (EC 4.2.1.17; ENOYL-COA-HYDRAT-RXN)
   enzyme: enoyl-CoA hydratase [Escherichia coli], encoded by fadB (b3846); inhibited by tris-hydrochloride, iodoacetamide
   enzyme: Enoyl-CoA hydratase, mitochondrial [Homo sapiens], encoded by ECHS1 (P30084); located in mitochondrion
   enzyme: enoyl-CoA hydratase [Homo sapiens], encoded by EHHADH (Q08426); located in peroxisome
   enzyme: (3S)-3-hydroxyacyl-CoA hydro-lyase, gene not recorded (protein multifunctional protein MFP II)
   enzyme: enoyl-CoA hydratase [Arabidopsis thaliana], encoded by AIM1 (At4g29010)
   enzyme: 2-enoyl-CoA hydratase, gene not recorded (protein multifunctional protein MFP III)
   enzyme: enoyl-CoA hydratase [Pseudomonas putida], encoded by fadB (PP_2136)
   enzyme: enoyl-CoA hydratase [Escherichia coli], encoded by fadJ (b2341); located in cytosol
   enzyme: enoyl-CoA hydratase [Cucumis sativus], encoded by MFP-a; located in peroxisome
   follows step 2
5. a 2,3,4-saturated (3R)-3-hydroxyacyl-CoA <=> a 2,3,4-saturated (3S)-3-hydroxyacyl-CoA (EC 5.1.2.3; OHBUTYRYL-COA-EPIM-RXN)
   enzyme: 3-hydroxybutyryl-CoA epimerase [Escherichia coli], encoded by fadJ (b2341); located in cytosol
   enzyme: 3-hydroxyacyl-CoA epimerase [Pseudomonas putida], encoded by fadB (PP_2136)
   enzyme: 3-hydroxyacyl-CoA epimerase, gene not recorded (protein multifunctional protein MFP I)
   enzyme: 3-hydroxybutyryl-CoA epimerase [Escherichia coli], encoded by fadB (b3846); inhibited by tris-hydrochloride, iodoacetamide
   enzyme: 3-hydroxybutyryl-CoA epimerase [Cucumis sativus], encoded by MFP-a; located in peroxisome
6. a 2,3,4-saturated (3S)-3-hydroxyacyl-CoA + NAD+ <=> a 2,3,4-saturated 3-oxoacyl-CoA + NADH + H+ (EC 1.1.1.35; OHACYL-COA-DEHYDROG-RXN)
   enzyme: 3S-hydroxyacyl-CoA dehydrogenase [Homo sapiens], encoded by EHHADH (Q08426); located in peroxisome
   enzyme: Hydroxyacyl-coenzyme A dehydrogenase, mitochondrial [Homo sapiens], encoded by HADH (Q16836); located in mitochondrion
   enzyme: 3-hydroxyacyl-CoA dehydrogenase [Escherichia coli], encoded by fadB (b3846); inhibited by tris-hydrochloride, iodoacetamide
   enzyme: 3-hydroxyacyl-CoA dehydrogenase [Escherichia coli], encoded by fadJ (b2341); located in cytosol
   enzyme: 3-hydroxyacyl-CoA dehydrogenase [Pseudomonas putida], encoded by fadB (PP_2136)
   enzyme: 3-hydroxyacyl-CoA dehydrogenase [Arabidopsis thaliana], encoded by AT3G06860 (At3g06860)
   enzyme: 3-hydroxyacyl-CoA dehydrogenase type-2 [Homo sapiens], encoded by HSD17B10 (Q99714)
   enzyme: 3S-hydroxyacyl-CoA dehydrogenase [Cucumis sativus], encoded by MFP-a; located in peroxisome
   follows step 4
7. a 2,3,4-saturated 3-oxoacyl-CoA + coenzyme A => a 2,3,4-saturated fatty acyl CoA + acetyl-CoA (EC 2.3.1.16; KETOACYLCOATHIOL-RXN)
   enzyme: 3-ketoacyl-CoA thiolase [Homo sapiens], encoded by SCP2 (P22307), ACAA1 (P09110); located in peroxisome
   enzyme: 3-ketoacyl-CoA thiolase [Homo sapiens], encoded by ACAA2 (P42765); located in mitochondrion
   enzyme: 3-oxoacyl CoA thiolase [Saccharomyces cerevisiae], encoded by POT1 (YIL160C)
   enzyme: β-ketoacyl-CoA thiolase [Pseudomonas putida], encoded by pcaF (Q51956)
   enzyme: acetyl-CoA C-acyltransferase [Escherichia coli], encoded by fadI (b2342); located in cytosol
   enzyme: 3-ketoacyl-CoA thiolase [Homo sapiens], encoded by HADHB (MSTP029); located in mitochondrion, mitochondrial envelope
   enzyme: 3-ketoacyl-CoA thiolase [Escherichia coli], encoded by fadA (b3845); inhibited by tris, iodoacetamide, N-ethylmaleimide; located in cytosol
   enzyme: acetyl-CoA C-acyltransferase [Pseudomonas putida], encoded by fadA (PP_2137)
   enzyme: 3-ketoacyl-CoA thiolase [Arabidopsis thaliana], encoded by PED1 (At2g33150)

Genes (34): ACSBG2, SLC27A2, LACS7, ACSL5, ACSBG1, ACSL1, fadD, ACSL3, ACSL6, ACSL4, fadK, FAA2, LACS6, fadE, ECI2, fadJ, fadB, ECI1, MFP-a, ECHS1, EHHADH, AIM1, HADH, AT3G06860, HSD17B10, SCP2, ACAA2, POT1, pcaF, fadI, ACAA1, HADHB, fadA, PED1

Identifier: FAO-PWY
Synonyms: fatty acid β-oxidation I (generic)
Pathway class: Fatty Acid Degradation
Linked pathways: acetyl-CoA -> TCA cycle
Expected taxonomic range: Entamoebidae; Metazoa; Bacteria
References: PMID 12535077, 6271734, 15213221

Summary:
The catabolism of fatty acids proceeds via several routes, which depend on the length of the acids, whether the number of carbons is odd or even, and whether they are saturated or unsaturated. This pathway represents the "core" cycle of β-oxidation, a mechanism that removes two carbon atoms with each turn of the cycle.

Saturated fattty acids that are routed into this core pathway are processed until only two or three carbons remain. When even-numbered fatty acids are broken down, the final product is the two-carbon compound acetyl-CoA, which is a basic intermediate of central metabolism, and can be routed into the TCA cycle for complete catabolism or routed into the glyoxylate cycle to be used for biosynthesis. When odd number fatty acids are broken down, the final product of the pathway is the three-carbon compound propanoyl-CoA, which in Escherichia coli is carboxylated to methylmalonyl-CoA and converted to succinyl-CoA (see propanoyl CoA degradation I).

Unsaturated fatty acids with cis double bonds located at odd-numbered carbon atoms enter the main pathway after a modification (see fatty acid β-oxidation III (unsaturated, odd number)). When cis double bonds are located at even-numbered carbon atoms (such as in linoleate), the acids are modified by a different route (see unsaturated, even numbered fatty acid β-oxidation).

Although enzymes of the pathway handle both short and long chain fatty acids, it is the long chain compounds that induce the enzymes of the pathway [PMID 6271734].

The pathway under anaerobic conditions

In the facultative anaerobic bacterium Escherichia coli the pathway can proceed under anaerobic conditions [PMID 12535077]. The enzymatic steps are identical, and the main difference is that the product of the pathway, acetyl-CoA, is oxidized using fumarate as the terminal electron acceptor [PMID 15213221]. However, a different set of enzymes is active under anaerobic conditions. In the anaerobic pathway FadI, FadJ, and FadK serve functions parallel to those of FadA, FadB, and FadD in the aerobic pathway [PMID 12535077]. In contrast to the aerobic pathway, octanoate and decanoate can serve as substrates for the anaerobic fatty acid oxidation pathway [PMID 12535077].

The glyoxylate cycle is necessary under both anaerobic and aerobic conditions of fatty acid oxidation to provide the carbon and energy for cell growth [PMID 12535077].
